Distinct Signaling Functions for Shc Isoforms in the Heart
Distinct Signaling Functions for Shc Isoforms in the Heart. Maria Obreztchikova, et al. J Biol Chem. ;281(29):20197-20204. PMC1761690, FIGURE 8

PAR-1 promotes p46/p52Shc phosphorylation at Tyr239/Tyr240 and Tyr317 via an EGFR transactivation pathway that leads to the activation of ERK and p66Shc-Ser36 phosphorylation in cardiac fibroblasts. PAR-1 activates ERK through a pathway that does not involve EGFR transactivation or p46/p52Shc phosphorylation (at Tyr239/Tyr240 or Tyr317) in cardiomyocytes. In cardiomyocytes, acute ERK activation by PAR-1 leads to p66Shc-Ser36 phosphorylation. Chronic Gαq activation (by PMT) leads to increased p66Shc-Ser 36 phosphorylation via a mechanism involving PKC and ERK. See “Discussion” for further details.

Possible Homo sapiens genes, matched automatically to the figure's text: SUCO, MAPK3, PTBP2, MAPK1, EGFR
